ModelSEED biochemistry: EC 1.14.13 (part 3 of 9)

1155 reactions.

R04984_c (rxn31690): H2O + NADP + 2-Hexaprenyl-3-methyl-5-hydroxy-6-methoxy-1,4-benzoquinone => NADPH + O2 + ADP + 2-Hexaprenyl-3-methyl-6-methoxy-1,4-benzoquinone. EC 1.14.13.-; not balanced as written (MI:C:-10/H:-12/N:-5/O:-10/P:-2|CI:3)
R04989_c (rxn31692): NADPH + O2 + 2-Octaprenyl-6-methoxyphenol => H2O + NADP + ADP + 2-Octaprenyl-6-methoxy-1,4-benzoquinone. EC 1.14.13.-; not balanced as written (MI:C:10/H:11/N:5/O:10/P:2|CI:-2)
R05258_c (rxn31699): H2O + NADP + Nitrite + Chinone => NADPH + O2 + ADP + PNP. EC 1.14.13.-; not balanced as written (MI:C:10/H:11/N:5/O:10/P:2|CI:-4)
R05450_c (rxn31702): H2O + NAD + Homogentisate => NADH + O2 + ADP + 2-Hydroxyphenylacetate. EC 1.14.13.-; not balanced as written (MI:C:-10/H:-11/N:-5/O:-10/P:-2|CI:4)
R05487_c (rxn31704): H2O + NAD + 2-Hydroxyphenylacetate => NADH + O2 + ADP + Phenylacetic acid. EC 1.14.13.-; not balanced as written (MI:C:-10/H:-11/N:-5/O:-10/P:-2|CI:4)
R05488_c (rxn31705): H2O + NADP + FADH2 + Styrene oxide => NADPH + O2 + 3 ADP + FAD + Styrene. EC 1.14.13.-; not balanced as written (MI:C:-30/H:-33/N:-15/O:-30/P:-6|CI:10)
R06851_c (rxn31717): H2O + NADP + Hydroxyquinol => NADPH + O2 + ADP + Quinol. EC 1.14.13.-; not balanced as written (MI:C:-10/H:-11/N:-5/O:-10/P:-2|CI:4)
R06916_c (rxn31718): H2O + NAD + 1-Naphthalenemethanol => NADH + O2 + ADP + 1-Methylnaphthalene. EC 1.14.13.-; not balanced as written (MI:C:-10/H:-11/N:-5/O:-10/P:-2|CI:4)
R06926_c (rxn31719): H2O + NAD + (2-Naphthyl)methanol => NADH + O2 + ADP + 2-Methylnaphthalene. EC 1.14.13.-; not balanced as written (MI:C:-10/H:-11/N:-5/O:-10/P:-2|CI:4)
BETA-HYDROXYLASE 1 or BETA-CAROTENE HYDROXYLASE 2 (rxn31724): Echinenone => 3-Hydroxyechinenone. EC 1.14.13.-; not balanced as written (MI:O:1)
BETA-HYDROXYLASE 1 or BETA-CAROTENE HYDROXYLASE 2 (rxn31725): 3-Hydroxyechinenone => Adonixanthin. EC 1.14.13.-; not balanced as written (MI:O:1)
L-tryptophan,NADPH:oxygen oxidoreductase (N-hydroxylating, decarboxylating) (rxn31729): NADPH + O2 + L-Tryptophan => H2O + NADP + ADP + CO2 + 3-Indoleacetaldoxime. EC 1.14.13.-; not balanced as written (MI:C:10/H:11/N:5/O:10/P:2|CI:-2)
RXN-1121 (rxn31789): NADPH + O2 + H+ + Ferulate => H2O + NADP + 5-Hydroxyferulate. EC 1.14.13.-; KEGG R07440; MetaCyc RXN-1121; obsolete duplicate of rxn02554, rxn21497
tryptamine,NADPH:oxygen oxidoreductase (N-hydroxylating) (rxn31860): NADPH + O2 + Tryptamine => H2O + NADP + N-Hydroxyl-tryptamine. EC 1.14.13.-; KEGG R08604; MetaCyc RXN-1405; obsolete duplicate of rxn14082, rxn30789, rxn31864
tryptamine,NADPH:oxygen oxidoreductase (N-hydroxylating) (rxn31864): NADPH + O2 + Tryptamine => H2O + NADP + N-Hydroxyl-tryptamine. EC 1.14.13.-; KEGG R08604; MetaCyc RXN-1405; obsolete duplicate of rxn14082, rxn30789, rxn31860
- (rxn32188): H2O + p-Coumaraldehyde => 2 H+ + Caffeyl aldehyde. EC 1.14.13.-; dG'0 -5.2 +/- 0.6 kcal/mol (eQuilibrator); not balanced as written (CI:2)
- (rxn32201): H2O + p-Coumaraldehyde => 2 H+ + Caffeyl aldehyde. EC 1.14.13.-; dG'0 -5.2 +/- 0.6 kcal/mol (eQuilibrator); not balanced as written (CI:2); obsolete duplicate of rxn32188
L-tryptophan,NADPH:oxygen oxidoreductase (N-hydroxylating, decarboxylating) (rxn32337): NADPH + O2 + L-Tryptophan => H2O + NADP + CO2 + H+ + 3-Indoleacetaldoxime. EC 1.14.13.-; not balanced as written (CI:2)
- (rxn32631): NADH + O2 + H+ + 2-Methylnaphthalene => H2O + NAD + (2-Naphthyl)methanol. EC 1.14.13.-; KEGG R06926; obsolete duplicate of rxn04735
RXN-1142 (rxn32872): NADPH + O2 + H+ + Ferulaldehyde => H2O + NADP + 5-Hydroxyconiferaldehyde. EC 1.14.13.-; KEGG R06572; MetaCyc RXN-1142; obsolete duplicate of rxn04426, rxn21808
acetol monooxygenase (rxn33000): NADPH + O2 + Acetol => H2O + NADP + Acetate + Formaldehyde. EC 1.14.13.M34; MetaCyc RXN-8633; obsolete duplicate of rxn25048
- (rxn33080): NADH + O2 + H+ + 2-Hydroxyphenylacetate => H2O + NAD + Homogentisate. EC 1.14.13.-; KEGG R05450; obsolete duplicate of rxn03750, rxn33154
- (rxn33154): NADH + O2 + H+ + 2-Hydroxyphenylacetate => H2O + NAD + Homogentisate. EC 1.14.13.-; KEGG R05450; obsolete duplicate of rxn03750, rxn33080
- (rxn33211): NADPH + O2 + H+ + Coniferol => H2O + NADP + 5-Hydroxyconiferyl alcohol. EC 1.14.13.-; KEGG R06573; MetaCyc RXN-1144; obsolete duplicate of rxn04427, rxn21829
- (rxn33607): NADH + O2 + PACT => H2O + NAD + 2-Hydroxyphenylacetate. EC 1.14.13.-; KEGG R05487; MetaCyc RXN-12489; obsolete duplicate of rxn03783, rxn33612
- (rxn33612): NADH + O2 + PACT => H2O + NAD + 2-Hydroxyphenylacetate. EC 1.14.13.-; KEGG R05487; MetaCyc RXN-12489; obsolete duplicate of rxn03783, rxn33607
L-phenylalanine,NADPH:oxygen oxidoreductase (N-hydroxylating, decarboxylating) (rxn33722): NADPH + O2 + L-Phenylalanine <=> H2O + NADP + CO2 + H+ + phenylacetaldoxime. EC 1.14.13.-; not balanced as written (CPDFORMERROR)
calcidiol synthase (rxn34588): O2 + 2 H+ + Vitamin D3 + Reducedferredoxin <=> H2O + Calcidiol + Oxidizedferredoxin. EC 1.14.13.-; KEGG R03611; MetaCyc RXN-9829; also called vitamin D 25-hydroxylase; obsolete duplicate of rxn06424
RXN-8707.c.metaexp.NADP_NADPH (rxn37361): NADPH + O2 + H+ + Tryptamine => H2O + NADP + Serotonin. EC 1.14.13.-; MetaCyc RXN-8707
RXN-8707.c.metaexp.NAD_NADH (rxn37362): NADH + O2 + H+ + Tryptamine => H2O + NAD + Serotonin. EC 1.14.13.-; MetaCyc RXN-8707
RXN-8707.r.metaexp.NADP_NADPH (rxn37363): NADPH + O2 + H+ + Tryptamine => H2O + NADP + Serotonin. EC 1.14.13.-; MetaCyc RXN-8707; obsolete duplicate of rxn37361
RXN-8707.r.metaexp.NAD_NADH (rxn37364): NADH + O2 + H+ + Tryptamine => H2O + NAD + Serotonin. EC 1.14.13.-; MetaCyc RXN-8707; obsolete duplicate of rxn37362
RXN-9642.c.metaexp.CPD-12699 (rxn37423): NADPH + O2 + H+ + 2-methylbutyronitrile => H2O + NADP + (2R)-2-Hydroxy-2-methylbutanenitrile. EC 1.14.13.-; MetaCyc RXN-9642
RXN-9703.c.metaexp.NAD_NADH (rxn37426): NADH + O2 + H+ + Linoleate => H2O + NAD + Vernolic acid. EC 1.14.13.-; MetaCyc RXN-9703
RXN-9703.v.metaexp.NADP_NADPH (rxn37427): NADPH + O2 + H+ + Linoleate => H2O + NADP + Vernolic acid. EC 1.14.13.-; KEGG R07056; MetaCyc RXN-9703
RXN-9703.v.metaexp.NAD_NADH (rxn37428): NADH + O2 + H+ + Linoleate => H2O + NAD + Vernolic acid. EC 1.14.13.-; MetaCyc RXN-9703; obsolete duplicate of rxn37426
cis-abscisic alcohol monooxygenase (rxn37457): NADP + O2 + Abscisic alcohol => H2O + NADPH + (-)-ABA. EC 1.14.13.-; MetaCyc RXN4FS-22; not balanced as written (CI:-2)
cis-abscisic alcohol monooxygenase (rxn37458): NAD + O2 + Abscisic alcohol => H2O + NADH + (-)-ABA. EC 1.14.13.-; MetaCyc RXN4FS-22; not balanced as written (CI:-2)
trans-abscisic alcohol monooxygenase (rxn37459): NADP + O2 + trans-ABA alcohol => H2O + NADPH + 2-trans-ABA. EC 1.14.13.-; MetaCyc RXN4FS-23; not balanced as written (CI:-2)
trans-abscisic alcohol monooxygenase (rxn37460): NAD + O2 + trans-ABA alcohol => H2O + NADH + 2-trans-ABA. EC 1.14.13.-; MetaCyc RXN4FS-23; not balanced as written (CI:-2)
RXN-9703.c.araexp.NADP_NADPH (rxn37801): NADPH + O2 + H+ + Linoleate => H2O + NADP + (+)-vernolate. EC 1.14.13.-
RXN-9703.c.araexp.NAD_NADH (rxn37802): NADH + O2 + H+ + Linoleate => H2O + NAD + (+)-vernolate. EC 1.14.13.-
RXN-11531.e (rxn38345): NADPH + O2 + H+ + 3-epi-6-Deoxocathasterone => H2O + NADP + 6-Deoxotyphasterol. EC 1.14.13.-; KEGG R07792; MetaCyc RXN-11531; obsolete duplicate of rxn21916
phenol hydroxylase (rxn39979): NADH + O2 + H+ + Phenol => H2O + NAD + Catechol. EC 1.14.13.M20; KEGG R10043; MetaCyc RXN-17503; Rhea 57952, 57953, 57954, 57955
unnamed reaction (rxn40530): NADPH + O2 + H+ + Mycinamicin IV => H2O + NADP + mycinamicin I. EC 1.14.13.-; MetaCyc RXN-15057
unnamed reaction (rxn40669): O2 + Glucobrassicin + Reduced flavin <=> H2O + H+ + 4-Hydroxyglucobrassicin + Flavin. EC 1.14.13.M51; MetaCyc RXN-2162
unnamed reaction (rxn40810): NADPH + O2 + H+ + 4-hydroxy-3-methylbenzoate => H2O + NADP + 4-hydroxy-3-(hydroxymethyl)-benzoate. EC 1.14.13.M11; MetaCyc RXN-16971
unnamed reaction (rxn41236): NADPH + O2 + H+ + 2-methyl-2-butanol => H2O + NADP + 2-methyl-1,2-butanediol. EC 1.14.13.M41; MetaCyc RXN-17666
unnamed reaction (rxn41388): NADPH + O2 + H+ + 2-methoxy-6-(all-trans-nonaprenyl)phenol => H2O + NADP + 2-methoxy-6-all trans-nonaprenyl-2-methoxy-1,4-benzoquinol. EC 1.14.13.M56; MetaCyc RXN-9241
unnamed reaction (rxn41834): NADPH + O2 + H+ + tirandamycin C => H2O + NADP + tirandamycin F. EC 1.14.13.M8; MetaCyc RXN-16897
unnamed reaction (rxn42740): NADH + O2 + H+ + MEK => H2O + NAD + Ethyl acetate. EC 1.14.13.M32; MetaCyc RXN-17576
unnamed reaction (rxn43198): NADPH + O2 + H+ + tirandamycin A => H2O + NADP + tirandamycin B. EC 1.14.13.M9; MetaCyc RXN-16898
unnamed reaction (rxn43405): NADPH + O2 + Putrescine => H2O + NADP + N-hydroxyputrescine. EC 1.14.13.M63; MetaCyc RXN-11006
unnamed reaction (rxn44155): NADPH + O2 + H+ + Bisphenol A => H2O + NADP + 1,2-Bis(4-hydroxyphenyl)-2-propanol. EC 1.14.13.M17; MetaCyc RXN-17421
unnamed reaction (rxn45468): NADH + O2 + H+ + tert-Butyl methyl ether => H2O + NAD + tert-butoxymethanol. EC 1.14.13.M36; MetaCyc RXN-17612
unnamed reaction (rxn45598): NADH + O2 + H+ + MEK => H2O + NAD + 1-hydroxybutanone. EC 1.14.13.M31; MetaCyc RXN-17575; Rhea 55792, 55793, 55794, 55795
unnamed reaction (rxn45970): NADPH + O2 + H+ + Putrescine => H2O + NADP + 1,4-diamino-2-butanol. EC 1.14.13.M64; MetaCyc RXN-18734
unnamed reaction (rxn46500): NADH + O2 + H+ + Phenol => H2O + NAD + Quinol. EC 1.14.13.M33; MetaCyc RXN-17570; Rhea 55796, 55797, 55798, 55799
unnamed reaction (rxn47365): O2 + Deoxypodophyllotoxin + 2 Reduced flavin <=> H2O + 2 H+ + Methanol + 4'-Demethyldeoxypodophyllotoxin + 2 Flavin. EC 1.14.13.M16; MetaCyc RXN-17349
unnamed reaction (rxn47636): NADPH + O2 + H+ + tirandamycin F => H2O + NADP + tirandamycin E. EC 1.14.13.M7; MetaCyc RXN-16896
unnamed reaction (rxn48121): NADPH + O2 + H+ + Histamine => H2O + NADP + N-hydroxyhistamine. EC 1.14.13.M66; MetaCyc RXN-19438; not balanced as written (MI:+:-1/H:-1|CI:-1)
salicylate,NADH:oxygen oxidoreductase (1-hydroxylating, decarboxylating) (rxn00589): NADH + O2 + 2 H+ + SALC => H2O + NAD + CO2 + Catechol. EC 1.14.13.1; KEGG R00818; MetaCyc SALICYLATE-1-MONOOXYGENASE-RXN; Rhea 11004, 11005, 11006, 11007; also called R_salicylate_NADH_oxygen_oxidoreductase_1_hydroxylating__decarboxylating_; salicylate 1-hydroxylase; salicylate 1-monooxygenase; salicylate hydroxylase
1-hydroxy-2-naphthoate,NADH:oxygen oxidoreductase (2-hydroxylating, decarboxylating) (rxn03906): NADH + O2 + 2 H+ + 1-Hydroxy-2-naphthoate => H2O + NAD + CO2 + 1,2-Naphthalenediol. EC 1.14.13.1, 1.14.13.135; KEGG R05632; MetaCyc RXN-12763; Rhea 31271, 31272, 31273, 31274; also called 1-hydroxy-2-naphthoate hydroxylase; 1-hydroxy-2-naphthoate,NAD(P)H:oxygen oxidoreductase (2-hydroxylating, decarboxylating); 1-hydroxy-2-naphthoic acid hydroxylase
salicylate,NADH:oxygen oxidoreductase (1-hydroxylating,decarboxylating) (rxn04724): NADH + O2 + 2 H+ + 3-Methylsalicylate => H2O + NAD + CO2 + 3-Methylcatechol. EC 1.14.13.1; KEGG R06915; also called (1-hydroxylating,decarboxylating); salicylate,NADH:oxygen oxidoreductase
salicylate,NADH:oxygen oxidoreductase (1-hydroxylating,decarboxylating) (rxn04745): NADH + O2 + 2 H+ + 4-Hydroxymethylsalicylate => H2O + NAD + CO2 + 4-Hydroxymethylcatechol. EC 1.14.13.1; KEGG R06936; also called (1-hydroxylating,decarboxylating); salicylate,NADH:oxygen oxidoreductase
salicylate,NADH:oxygen oxidoreductase (1-hydroxylating,decarboxylating) (rxn04748): NADH + O2 + 2 H+ + m-Cresotic acid => H2O + NAD + CO2 + 4-Methylcatechol. EC 1.14.13.1; KEGG R06939; MetaCyc RXN-10078; also called (1-hydroxylating,decarboxylating); 4-methylsalicylate hydroxylase; salicylate,NADH:oxygen oxidoreductase
5-methylsalicylate hydroxylase (rxn20843): NADH + O2 + 2 H+ + 5-methylsalicylate => H2O + NAD + CO2 + 4-Methylcatechol. EC 1.14.13.1; MetaCyc RXN-10079
4-chlorosalicylate monooxygenase (rxn25932): NADH + O2 + 2 H+ + 4-chlorosalicylate => H2O + NAD + CO2 + 4-Chlorocatechol. EC 1.14.13.1; MetaCyc RXN-9912; also called 4-chlorosalicylate hydroxylase
5-chlorosalicylate 1-monooxygenase (rxn25934): NADH + O2 + 2 H+ + 5-chlorosalicylate => H2O + NAD + CO2 + 4-Chlorocatechol. EC 1.14.13.1; MetaCyc RXN-9914; also called 5-chlorosalicylate hydroxylase
R_salicylate_NADH_oxygen_oxidoreductase__1_hydroxylating__decarboxylating_ (rxn31404): NADH + O2 + 2 H+ + SALC => H2O + NAD + CO2 + Catechol. EC 1.14.13.1; KEGG R00818; MetaCyc SALICYLATE-1-MONOOXYGENASE-RXN; Rhea 11004, 11005, 11006, 11007; also called R_salicylate_NADH_oxygen_oxidoreductase_1_hydroxylating__decarboxylating_; salicylate 1-hydroxylase; salicylate 1-monooxygenase; salicylate hydroxylase; obsolete duplicate of rxn00589
4-hydroxybenzoate,NADPH:oxygen oxidoreductase (3-hydroxylating) (rxn00962): NADPH + O2 + H+ + 4-Hydroxybenzoate => H2O + NADP + Protocatechuate. EC 1.14.13.2, 1.14.13.33; KEGG R01298; MetaCyc 1.14.13.33-RXN, 4-HYDROXYBENZOATE-3-MONOOXYGENASE-RXN; BiGG 4HBHYOX, POBA; Rhea 19477, 19478, 19479, 19480; also called 4-hydroxybenzoate 3-hydroxylase; 4-hydroxybenzoate 3-monooxygenase; 4-hydroxybenzoate monooxygenase; 4-hydroxybenzoic hydroxylase
4-hydroxyphenylacetate,NADH:oxygen oxidoreductase (3-hydroxylating) (rxn01945): NADH + O2 + H+ + 4-Hydroxyphenylacetate => H2O + NAD + Homoprotocatechuate. EC 1.14.13.3, 1.14.14.9; KEGG R02698; BiGG 4HPHAC3MO, HPA3MO, R02698
3-Hydroxyphenylacetate,NADH:oxygen oxidoreductase (3-hydroxylating) (rxn02363): NADH + O2 + H+ + 3-Hydroxyphenylacetate => H2O + NAD + Homoprotocatechuate. EC 1.14.13.3, 1.14.14.9; KEGG R03299
3-(2-hydroxyphenyl)propanoate,NADH2:oxygen oxidoreductase(3-hydroxylating) (rxn02416): NADH + O2 + H+ + Melilotate => H2O + NAD + 2,3-Dihydroxyphenylpropanoate. EC 1.14.13.4; KEGG R03369; MetaCyc MELILOTATE-3-MONOOXYGENASE-RXN; Rhea 17669, 17670, 17671, 17672; also called 2-hydroxyphenylpropionate hydroxylase; 2-hydroxyphenylpropionic hydroxylase; 3-(2-hydroxyphenyl)propanoate,NADH2:oxygen; 3-(2-hydroxyphenyl)propanoate,NADH:oxygen oxidoreductase (3-hydroxylating)
imidazole-4-acetate,NADH:oxygen oxidoreductase (5-hydroxylating) (rxn02854): NADH + O2 + 4-Imidazoleacetate => H2O + NAD + Imidazolone acetate. EC 1.14.13.5; KEGG R04066; MetaCyc IMIDAZOLEACETATE-4-MONOOXYGENASE-RXN; Rhea 19425, 19426, 19427, 19428; also called 4-imidazoleacetate,NADH:oxygen oxidoreductase (5-hydroxylating); imidazoleacetate 4-monooxygenase; imidazoleacetate hydroxylase; imidazoleacetic hydroxylase
imidazole-4-acetate,NADH:oxygen oxidoreductase (5-hydroxylating) (rxn32671): NADH + O2 + 4-Imidazoleacetate => H2O + NAD + Imidazolone acetate. EC 1.14.13.5; KEGG R04066; MetaCyc IMIDAZOLEACETATE-4-MONOOXYGENASE-RXN; Rhea 19425, 19426, 19427, 19428; also called 4-imidazoleacetate,NADH:oxygen oxidoreductase (5-hydroxylating); imidazoleacetate 4-monooxygenase; imidazoleacetate hydroxylase; imidazoleacetic hydroxylase; obsolete duplicate of rxn02854, rxn32672
imidazole-4-acetate,NADH:oxygen oxidoreductase (5-hydroxylating) (rxn32672): NADH + O2 + 4-Imidazoleacetate => H2O + NAD + Imidazolone acetate. EC 1.14.13.5; KEGG R04066; MetaCyc IMIDAZOLEACETATE-4-MONOOXYGENASE-RXN; Rhea 19425, 19426, 19427, 19428; also called 4-imidazoleacetate,NADH:oxygen oxidoreductase (5-hydroxylating); imidazoleacetate 4-monooxygenase; imidazoleacetate hydroxylase; imidazoleacetic hydroxylase; obsolete duplicate of rxn02854, rxn32671
unnamed reaction (rxn44713): NADH + O2 + 4-Imidazoleacetate <=> H2O + NAD. EC 1.14.13.5; MetaCyc IMIDAZOLEACETATE-4-MONOOXYGENASE-RXN; not balanced as written (MI:C:-5/H:-5/N:-2/O:-3|CI:1)
orcinol,NADH:oxygen oxidoreductase (2-hydroxylating) (rxn02031): NADH + O2 + H+ + Orcinol => H2O + NAD + 2,3,5-Trihydroxytoluene. EC 1.14.13.6; KEGG R02830; MetaCyc ORCINOL-2-MONOOXYGENASE-RXN; Rhea 19601, 19602, 19603, 19604; also called orcinol 2-monooxygenase; orcinol hydroxylase
phenol,NADPH:oxogen oxidoreductase (2-hydroxylating) (rxn00586): NADPH + O2 + H+ + Phenol => H2O + NADP + Catechol. EC 1.14.13.7; KEGG R00815; MetaCyc PHENOL-2-MONOOXYGENASE-RXN; Rhea 17061, 17062, 17063, 17064; also called phenol 2-monooxygenase; phenol hydroxylase; phenol o-hydroxylase; phenol,NADPH:oxygen oxidoreductase (2-hydroxylating)
Toluene,NADPH:oxogen oxidoreductase (2-hydroxylating) (rxn02540): NADPH + O2 + H+ + Toluol => H2O + NADP + o-Cresol. EC 1.14.13.7; KEGG R03560
3-Cresol,NADPH:oxogen oxidoreductase (2-hydroxylating) (rxn02545): NADPH + O2 + H+ + m-Cresol => H2O + NADP + 3-Methylcatechol. EC 1.14.13.7; KEGG R03566
4-Cresol,NADPH:oxogen oxidoreductase (2-hydroxylating) (rxn02547): NADPH + O2 + H+ + p-Cresol => H2O + NADP + 3-Methylcatechol. EC 1.14.13.7
o-Cresol,NADPH:oxogen oxidoreductase (2-hydroxylating) (rxn02577): NADPH + O2 + H+ + o-Cresol => H2O + NADP + 3-Methylcatechol. EC 1.14.13.7; KEGG R03608
4-Cresol,NADPH:oxogen oxidoreductase (2-hydroxylating) (rxn11985): NADPH + O2 + H+ + p-Cresol => H2O + NADP + 4-Methylcatechol. EC 1.14.13.7; KEGG R03568
N,N-dimethylaniline,NADPH:oxygen oxidoreductase(N-oxide-forming) (rxn02398): NADPH + O2 + H+ + N,N-Dimethylaniline => H2O + NADP + N,N-Dimethylaniline N-oxide. EC 1.14.13.8; KEGG R03344; MetaCyc 1.14.13.8-RXN; Rhea 24468, 24469, 24470, 24471; also called 1-methyl-4-phenyl-1,2,3,6-tetrahydropyridine:oxygen N-oxidoreductase; DMA oxidase; FAD-containing monooxygenase; FMO
1-methyl-4-phenyl-1,2,3,6-tetrahydropyridine,NADPH:oxygen (rxn03117): O2 + Methane + MPTP => H+ + Methanol + 1-Methyl-4-phenyl-1,2,3,6-tetrahydropyridine N-oxide. EC 1.14.13.8; also called oxidoreductase (N-oxide-forming)
1-methyl-4-phenyl-1,2,3,6-tetrahydropyridine,NADPH:oxygen oxidoreductase (N-oxide-forming) (rxn06719): NADPH + O2 + MPTP => H2O + NADP + 1-Methyl-4-phenyl-1,2,3,6-tetrahydropyridine N-oxide. EC 1.14.13.8; KEGG R04523
tamoxifen,NADPH:oxygen oxidoreductase (N-oxide-forming) (rxn11794): NADPH + O2 + Tamoxifen => H2O + NADP + Tamoxifen N-oxide. EC 1.14.13.8; KEGG R08266
RXN66-81.c (rxn26996): NADPH + O2 + Nicotine => H2O + NADP + nicotine N'-oxide. EC 1.14.13.8; MetaCyc RXN66-81
RXN66-81 (rxn31049): NADPH + O2 + Nicotine => H2O + NADP + nicotine N'-oxide. EC 1.14.13.8; MetaCyc RXN66-81; obsolete duplicate of rxn26996, rxn38683, rxn38684, rxn38685, rxn38686
1.14.13.8-RXN.d (rxn37883): NADPH + O2 + H+ + N,N-Dimethylaniline => H2O + NADP + N,N-Dimethylaniline N-oxide. EC 1.14.13.8; KEGG R03344; MetaCyc 1.14.13.8-RXN; Rhea 24468, 24469, 24470, 24471; also called 1-methyl-4-phenyl-1,2,3,6-tetrahydropyridine:oxygen N-oxidoreductase; DMA oxidase; FAD-containing monooxygenase; FMO; obsolete duplicate of rxn02398, rxn37884, rxn37885, rxn37886
1.14.13.8-RXN.n (rxn37884): NADPH + O2 + H+ + N,N-Dimethylaniline => H2O + NADP + N,N-Dimethylaniline N-oxide. EC 1.14.13.8; KEGG R03344; MetaCyc 1.14.13.8-RXN; Rhea 24468, 24469, 24470, 24471; also called 1-methyl-4-phenyl-1,2,3,6-tetrahydropyridine:oxygen N-oxidoreductase; DMA oxidase; FAD-containing monooxygenase; FMO; obsolete duplicate of rxn02398, rxn37883, rxn37885, rxn37886
1.14.13.8-RXN.r (rxn37885): NADPH + O2 + H+ + N,N-Dimethylaniline => H2O + NADP + N,N-Dimethylaniline N-oxide. EC 1.14.13.8; KEGG R03344; MetaCyc 1.14.13.8-RXN; Rhea 24468, 24469, 24470, 24471; also called 1-methyl-4-phenyl-1,2,3,6-tetrahydropyridine:oxygen N-oxidoreductase; DMA oxidase; FAD-containing monooxygenase; FMO; obsolete duplicate of rxn02398, rxn37883, rxn37884, rxn37886
1.14.13.8-RXN.w (rxn37886): NADPH + O2 + H+ + N,N-Dimethylaniline => H2O + NADP + N,N-Dimethylaniline N-oxide. EC 1.14.13.8; KEGG R03344; MetaCyc 1.14.13.8-RXN; Rhea 24468, 24469, 24470, 24471; also called 1-methyl-4-phenyl-1,2,3,6-tetrahydropyridine:oxygen N-oxidoreductase; DMA oxidase; FAD-containing monooxygenase; FMO; obsolete duplicate of rxn02398, rxn37883, rxn37884, rxn37885
RXN66-81.d (rxn38683): NADPH + O2 + Nicotine => H2O + NADP + nicotine N'-oxide. EC 1.14.13.8; MetaCyc RXN66-81; obsolete duplicate of rxn26996, rxn31049, rxn38684, rxn38685, rxn38686
RXN66-81.n (rxn38684): NADPH + O2 + Nicotine => H2O + NADP + nicotine N'-oxide. EC 1.14.13.8; MetaCyc RXN66-81; obsolete duplicate of rxn26996, rxn31049, rxn38683, rxn38685, rxn38686
RXN66-81.r (rxn38685): NADPH + O2 + Nicotine => H2O + NADP + nicotine N'-oxide. EC 1.14.13.8; MetaCyc RXN66-81; obsolete duplicate of rxn26996, rxn31049, rxn38683, rxn38684, rxn38686
RXN66-81.w (rxn38686): NADPH + O2 + Nicotine => H2O + NADP + nicotine N'-oxide. EC 1.14.13.8; MetaCyc RXN66-81; obsolete duplicate of rxn26996, rxn31049, rxn38683, rxn38684, rxn38685
L-Kynurenine,NADPH:oxygen oxidoreductase (3-hydroxylating) (rxn01438): NADPH + O2 + H+ + L-Kynurenine => H2O + NADP + 3-Hydroxy-L-kynurenine. EC 1.14.13.9; KEGG R01960; BiGG KYN3OX; also called kynurenine 3-monooxygenase
Kynurenine 3-monooxygenase (rxn13171): NADPH + O2 + H+ + L-Kynurenine => H2O + NADP + 3-Hydroxykynurenine. EC 1.14.13.9; MetaCyc KYNURENINE-3-MONOOXYGENASE-RXN; BiGG YBL098W; Rhea 20545, 20546, 20547, 20548
L-kynurenine-3-hydroxylase (rxn19994): NADPH + O2 + H+ + Kynurenine => H2O + NADP + 3-Hydroxykynurenine. EC 1.14.13.9; MetaCyc KYNURENINE-3-MONOOXYGENASE-RXN; also called L-kynurenine,NADPH:oxygen oxidoreductase (3-hydroxylating); kynurenine 3-hydroxylase; kynurenine 3-monooxygenase; kynurenine hydroxylase
L-kynurenine-3-hydroxylase (rxn19995): NADPH + O2 + H+ + Kynurenine => H2O + NADP + 3-Hydroxykynurenine. EC 1.14.13.9; MetaCyc KYNURENINE-3-MONOOXYGENASE-RXN; also called L-kynurenine,NADPH:oxygen oxidoreductase (3-hydroxylating); kynurenine 3-hydroxylase; kynurenine 3-monooxygenase; kynurenine hydroxylase; obsolete duplicate of rxn19994
2,6-dihydroxypyridine,NADH:oxygen oxidoreductase (3-hydroxylating) (rxn02881): NADH + O2 + H+ + 2,6-Dihydroxypyridine => H2O + NAD + 2,3,6-Trihydroxypyridine. EC 1.14.13.10; KEGG R04130; MetaCyc 1.14.13.10-RXN; Rhea 16917, 16918, 16919, 16920; also called 2,6-dihydroxypyridine 3-monooxygenase; 2,6-dihydroxypyridine oxidase
trans-cinnamate,NADPH:oxygen oxidoreductase (4-hydroxylating) (rxn01611): NADPH + O2 + H+ + (E)-Cinnamate => H2O + NADP + 4-Coumarate. EC 1.14.13.11; KEGG R02253; MetaCyc TRANS-CINNAMATE-4-MONOOXYGENASE-RXN; also called CA4H; cinnamate 4-hydroxylase; cinnamate 4-monooxygenase; cinnamate hydroxylase
trans-cinnamate,NADPH:oxygen oxidoreductase (4-hydroxylating) (rxn14020): NADPH + O2 + H+ + Cinnamoyl-CoA => H2O + NADP + 4-Coumaroyl-CoA. EC 1.14.13.11; KEGG R08815
trans-cinnamic acid 4-hydroxylase (rxn27340): NADPH + O2 + H+ + (E)-Cinnamate => H2O + NADP + 4-Coumarate. EC 1.14.13.11; KEGG R02253; MetaCyc TRANS-CINNAMATE-4-MONOOXYGENASE-RXN; also called CA4H; cinnamate 4-hydroxylase; cinnamate 4-monooxygenase; cinnamate hydroxylase; obsolete duplicate of rxn01611
trans-cinnamate,NADPH:oxygen oxidoreductase (4-hydroxylating) (rxn32026): NADPH + O2 + H+ + Cinnamoyl-CoA => H2O + NADP + 4-Coumaroyl-CoA. EC 1.14.13.11; KEGG R08815; obsolete duplicate of rxn14020
benzoate,NADPH:oxygen oxidoreductase (4-hydroxylating) (rxn00959): NADPH + O2 + H+ + Benzoate => H2O + NADP + 4-Hydroxybenzoate. EC 1.14.13.12; KEGG R01295; MetaCyc BENZOATE-4-MONOOXYGENASE-RXN; also called benzoate 4-hydroxylase; benzoate 4-monooxygenase; benzoate,NADPH:oxygen oxidoreductase(4-hydroxylating); benzoate-p-hydroxylase
benzoic acid 4-hydroxylase (rxn19225): NADPH + O2 + H+ + Benzoate => H2O + NADP + 4-Hydroxybenzoate. EC 1.14.13.12; KEGG R01295; MetaCyc BENZOATE-4-MONOOXYGENASE-RXN; also called benzoate 4-hydroxylase; benzoate 4-monooxygenase; benzoate,NADPH:oxygen oxidoreductase (4-hydroxylating); benzoate,NADPH:oxygen oxidoreductase(4-hydroxylating); obsolete duplicate of rxn00959
calcidiol,NADPH:oxygen oxidoreductase (1-hydroxylating) (rxn02578): NADPH + O2 + H+ + Calcidiol => H2O + NADP + Calcitriol. EC 1.14.13.13; KEGG R03610; MetaCyc CALCIDIOL-1-MONOOXYGENASE-RXN; also called 1-hydroxylase-25-hydroxyvitamin D3; 25-hydroxy D3-1alpha-hydroxylase; 25-hydroxycholecalciferol 1-hydroxylase; 25-hydroxycholecalciferol 1-monooxygenase
trans-Cinnamate,NADPH:oxygen oxidoreductase (2-hydroxylating) (rxn01612): NADPH + O2 + H+ + (E)-Cinnamate => H2O + NADP + trans-2-Hydroxycinnamate. EC 1.14.13.14; KEGG R02254; MetaCyc TRANS-CINNAMATE-2-MONOOXYGENASE-RXN; Rhea 10956, 10957, 10958, 10959; also called Trans-cinnamate 2-monooxygenase; cinnamate 2-hydroxylase; cinnamate 2-monooxygenase; cinnamic 2-hydroxylase
Trans-cinnamate 2-monooxygenase (rxn33332): NADPH + O2 + H+ + (E)-Cinnamate => H2O + NADP + trans-2-Hydroxycinnamate. EC 1.14.13.14; KEGG R02254; MetaCyc TRANS-CINNAMATE-2-MONOOXYGENASE-RXN; Rhea 10956, 10957, 10958, 10959; also called cinnamate 2-hydroxylase; cinnamate 2-monooxygenase; cinnamic 2-hydroxylase; cinnamic acid 2-hydroxylase; obsolete duplicate of rxn01612, rxn33342
Trans-cinnamate 2-monooxygenase (rxn33342): NADPH + O2 + H+ + (E)-Cinnamate => H2O + NADP + trans-2-Hydroxycinnamate. EC 1.14.13.14; KEGG R02254; MetaCyc TRANS-CINNAMATE-2-MONOOXYGENASE-RXN; Rhea 10956, 10957, 10958, 10959; also called cinnamate 2-hydroxylase; cinnamate 2-monooxygenase; cinnamic 2-hydroxylase; cinnamic acid 2-hydroxylase; obsolete duplicate of rxn01612, rxn33332
5beta-cholestane-3alpha,7alpha-diol,NADPH:oxygen oxidoreductase (26-hydroxylating) (rxn03283): NADPH + O2 + H+ + 5beta-Cholestane-3alpha,7alpha-diol => H2O + NADP + 5beta-Cholestane-3alpha,7alpha,26-triol. EC 1.14.13.15; KEGG R04806; also called (26-hydroxylating); 5beta-cholestane-3alpha,7alpha-diol,NADPH:oxygen oxidoreductase
5beta-Cholestane-3alpha,7alpha,12alpha-triol,NADPH:oxygen oxidoreductase (26-hydroxylating) (rxn03284): NADPH + O2 + H+ + 3alpha,7alpha,12alpha-Trihydroxycoprostane => H2O + NADP + 5beta-Cholestane-3alpha,7alpha,12alpha,26-tetrol. EC 1.14.13.15; KEGG R04807; MetaCyc CHOLESTANETRIOL-26-MONOOXYGENASE-RXN; also called 5beta-Cholestane-3alpha,7alpha,12alpha-triol,NADPH:oxygen; 5beta-cholestane-3alpha,7alpha,12alpha-triol 26-hydroxylase; 5beta-cholestane-3alpha,7alpha,12alpha-triol hydroxylase; CYP27A
3alpha,7alpha-dihydroxy-5beta-cholestanate,NADPH:oxygen oxidoreductase (26-hydroxylating) (rxn13953): NADPH + O2 + 3alpha,7alpha-Dihydroxy-5beta-cholestan-26-al => H2O + NADP + 3alpha,7alpha-Dihydroxy-5beta-cholestanate. EC 1.14.13.15; KEGG R08760; also called 3alpha,7alpha-dihydroxy-5beta-cholestanate,NADPH:oxygen; 3alpha,7alpha-dihydroxy-5beta-cholestanate,NADPH:oxygenoxidoreductase (26-hydroxylating)
cholesterol 26-hydroxylase (rxn14072): NADPH + O2 + H+ + Cholesterol => H2O + NADP + 26-Hydroxycholesterol. EC 1.14.13.15; KEGG R08505; Rhea 43836, 43837, 43838, 43839
3alpha,7alpha,12alpha-trihydroxy-5beta-cholestanoate,NADPH:oxygen oxidoreductase (26-hydroxylating) (rxn14149): NADPH + O2 + 3alpha,7alpha,12alpha-Trihydroxy-5beta-cholestan-26-al => H2O + NADP + 3alpha,7alpha,12alpha-Trihydroxy-5beta-cholestanate. EC 1.14.13.15; KEGG R08761; also called 3alpha,7alpha,12alpha-trihydroxy-5beta-cholestanoate,NADPH:oxygenoxidoreductase (26-hydroxylating)
7alpha,26-dihydroxy-4-cholesten-3-one,NADPH:oxygen oxidoreductase (26-hydroxylating) (rxn14236): 2 NADPH + 2 O2 + H+ + 7alpha,26-Dihydroxy-4-cholesten-3-one => 3 H2O + 2 NADP + 7alpha-Hydroxy-3-oxo-4-cholestenoate. EC 1.14.13.15; KEGG R08725; also called 7alpha,26-dihydroxy-4-cholesten-3-one,NADPH:oxygen oxidoreductase(26-hydroxylating)
cholest-5-ene-3beta,26-diol,NADPH:oxygen oxidoreductase (26-hydroxylating) (rxn14371): 2 NADPH + 2 O2 + H+ + 26-Hydroxycholesterol => 3 H2O + 2 NADP + 3beta-Hydroxy-5-cholestenoate. EC 1.14.13.15; KEGG R08726; also called cholest-5-ene-3beta,26-diol,NADPH:oxygen oxidoreductase(26-hydroxylating)
R08758 (rxn15777): 5beta-Cholestane-3alpha,7alpha,26-triol => 2 H+ + 3alpha,7alpha-Dihydroxy-5beta-cholestan-26-al. EC 1.14.13.15; dG'0 -6.6 +/- 0.5 kcal/mol (eQuilibrator); KEGG R08758; not balanced as written (CI:2)
R08759 (rxn15778): 5beta-Cholestane-3alpha,7alpha,12alpha,26-tetrol => 2 H+ + 3alpha,7alpha,12alpha-Trihydroxy-5beta-cholestan-26-al. EC 1.14.13.15; dG'0 -6.6 +/- 0.5 kcal/mol (eQuilibrator); KEGG R08759; not balanced as written (CI:2)
RXN-9842.c (rxn25880): NADPH + O2 + H+ + 5beta-Cholestane-3alpha,7alpha-diol => H2O + NADP + (25R)-5beta-cholestane-3alpha,7alpha,26-triol. EC 1.14.13.15; MetaCyc RXN-9842
3alpha,7alpha-dihydroxy-5beta-cholestanate,NADPH:oxygen (rxn32735): NADPH + O2 + 3alpha,7alpha-Dihydroxy-5beta-cholestan-26-al => H2O + NADP + 3alpha,7alpha-Dihydroxy-5beta-cholestanate. EC 1.14.13.15; KEGG R08760; also called 3alpha,7alpha-dihydroxy-5beta-cholestanate,NADPH:oxygen oxidoreductase (26-hydroxylating); 3alpha,7alpha-dihydroxy-5beta-cholestanate,NADPH:oxygenoxidoreductase (26-hydroxylating); obsolete duplicate of rxn13953
cyclopentanone,NADPH:oxygen oxidoreductase (5-hydroxylating, lactonizing) (rxn01856): NADPH + O2 + H+ + Cyclopentanone => H2O + NADP + 5-Valerolactone. EC 1.14.13.16; KEGG R02554; MetaCyc CYCLOPENTANONE-MONOOXYGENASE-RXN; Rhea 15737, 15738, 15739, 15740; also called cyclopentanone monooxygenase; cyclopentanone oxygenase; cyclopentanone,NADPH:oxygen oxidoreductase (5-hydroxylating,; lactonizing)
Cholesterol,NADPH:oxygen oxidoreductase (7alpha-hydroxylating) (rxn01067): NADPH + O2 + H+ + Cholesterol => H2O + NADP + 7alpha-Hydroxycholesterol. EC 1.14.13.17; KEGG R01463; MetaCyc CHOLESTEROL-7-ALPHA-MONOOXYGENASE-RXN; also called CYP7A1; cholesterol 7alpha-hydroxylase; cholesterol 7alpha-monooxygenase
3beta-hydroxyandrost-5-en-17-one,NADPH:oxygen oxidoreductase (7alpha-hydroxylating) (rxn14327): NADPH + O2 + H+ + DHA => H2O + NADP + 7alpha-OH-DHEA. EC 1.14.13.17; KEGG R08961; also called 3beta-hydroxyandrost-5-en-17-one,NADPH:oxygen oxidoreductase(7alpha-hydroxylating)
4-hydroxyphenylacetate,NADH:oxygen oxidoreductase (1-hydroxylating) (rxn01820): NADH + O2 + H+ + 4-Hydroxyphenylacetate => H2O + NAD + Homogentisate. EC 1.14.13.18; KEGG R02514; MetaCyc 1.14.13.18-RXN; Rhea 15161, 15162, 15163, 15164; also called 4-HPA 1-hydroxylase; 4-hydroxyphenylacetate 1-hydroxylase; 4-hydroxyphenylacetate 1-monooxygenase; 4-hydroxyphenylacetate,NAD(P)H:oxygen oxidoreductase (1-hydroxylating)
4-hydroxyphenylacetate,NADPH:oxygen oxidoreductase (1-hydroxylating) (rxn01822): NADPH + O2 + H+ + 4-Hydroxyphenylacetate => H2O + NADP + Homogentisate. EC 1.14.13.18; KEGG R02516; MetaCyc 1.14.13.18-RXN; Rhea 15157, 15158, 15159, 15160; also called 4-HPA 1-hydroxylase; 4-hydroxyphenylacetate 1-hydroxylase; 4-hydroxyphenylacetate 1-monooxygenase; 4-hydroxyphenylacetate,NAD(P)H:oxygen oxidoreductase (1-hydroxylating)
4-hydroxyphenylacetate 1-monooxygenase (rxn17078): O2 + H+ + 4-Hydroxyphenylacetate + NADH-P-OR-NOP <=> H2O + Homogentisate + NAD-P-OR-NOP. EC 1.14.13.18; MetaCyc 1.14.13.18-RXN; also called 4-HPA 1-hydroxylase; 4-hydroxyphenylacetate 1-hydroxylase; 4-hydroxyphenylacetate,NAD(P)H:oxygen oxidoreductase (1-hydroxylating); 4-hydroxyphenylacetic 1-hydroxylase
taxifolin,NADH:oxygen oxidoreductase (8-hydroxylating) (rxn02599): NADH + O2 + H+ + Taxifolin => H2O + NAD + 2,3-Dihydrogossypetin. EC 1.14.13.19; KEGG R03637; MetaCyc TAXIFOLIN-8-MONOOXYGENASE-RXN; also called taxifolin 8-monooxygenase; taxifolin hydroxylase; taxifolin,NAD(P)H:oxygen oxidoreductase (8-hydroxylating)